Pathway figure: Role of miRNA-Regulated Cancer Stem Cells in the Pathogenesis of Human Malignancies
Paper: Role of miRNA-Regulated Cancer Stem Cells in the Pathogenesis of Human Malignancies. Abdul Q. Khan, et al. Cells. 2019 Aug;8(8):840. PMC6721829, F2
Candidate Homo sapiens genes, from OCR of the figure and alias matching: PTEN, CCND1, STAT3, MTOR

Caption: miRNAs in regulating cancer stem cells characteristics: miRNAs can both inhibit or stimulate the development and characteristic of CSCs such as the ability of self-renewal, sphere formation, and chemoresistance through targeting signaling pathways involved in their survival and proliferation. Many miRNAs were found to inhibit CSCs: miR-145 and miR-200c through inhibiting ADAM, miR-494 via BMI, miR-195-5p and miR-34 via inhibiting the Notch1 pathway, and miR-99a through inhibiting mammalian target of rapamycin (mTOR). Conversely, miR-519d and miR-128 inhibit CSCs via activating caspases. On the other hand, miRNAs can stimulate CSCs development: miR-19 and miR-501-5p through activating the wingless (WNT)/β-catenin signaling pathway; miR-21 and miR-221/222 via inhibiting phosphatase and tensin homolog (PTEN); and miR-483-5p, miR-196b-5p, and miR-494-3p through activating the Cyclin D1, STAT3, and Notch1 signaling pathways, respectively.
